MNXR194171: reaction in the MetaNetX namespace

Reaction: sphinga-4E,14Z-dienine-1-phosphate (MNXM1114805) = (2E,12Z)-hexadecadienal (MNXM1114818) + phosphoethanolamine (MNXM187)
Mass and charge balanced.

The same reaction in each source database:
- Rhea 63964: sphinga-4E,14Z-dienine-1-phosphate = (2E,12Z)-hexadecadienal + phosphoethanolamine
